PLXND1 (plexin D1)
Signalling relations curated in SPIKE. Organism: Homo sapiens.

Interacts with: MACF1 (Y2H) [PMID 17145710]; SEMA4A [PMID 17318185]; SEMA3E [PMID 17318185]